YNCP0022W (SGD:S000006520)
GO-CAM causal activity model. Organism: Saccharomyces cerevisiae S288C.

Annotated activities:
- YNCP0022W acts in translational elongation [curator inference: PMID 9023104]
- YNCP0022W has triplet codon-amino acid adaptor activity [match to sequence model: PMID 9023104]
Other statements:
- YNCP0022W (located in cytosol) [curator inference: PMID 9023104]